PerR regulon
Bacillus subtilis subsp. subtilis str. 168, CollecTF

Regulator gene: P71086, transcriptional regulator (Fur family)

Activated targets (1):
- srfAB (BSU03490), surfactin synthetase: site TTTTTATTTTTCTGT at NC_000964.3:376523-376537, Beta-gal reporter assay, DNAse footprinting, EMSA, PMID 16166527

Repressed targets (5):
- mrgA (BSU32990), metalloregulation DNA-binding stress protein: site TTATAATTATTATAA at NC_000964.3:3383482-3383496, Beta-gal reporter assay, DNAse footprinting, Site directed mutagenesis, PMID 14563870; site TTATAATTATTATAA at NC_000964.3:3383482-3383496, DNAse footprinting, EMSA, Site directed mutagenesis, PMID 11532148
- perR (BSU08730), transcriptional regulator (Fur family): site TTATAAACATTACAA at NC_000964.3:944436-944450, Beta-gal reporter assay, DNAse footprinting, PSSM site search, PMID 12029044; site TTACACTAATTATAA at NC_000964.3:944427-944441, Beta-gal reporter assay, DNAse footprinting, PSSM site search, PMID 12029044
- fur (BSU23520), transcriptional regulator for iron transport and metabolism: site TTATAATAATTATAG at NC_000964.3:2450352-2450366, Beta-gal reporter assay, DNAse footprinting, PSSM site search, PMID 12029044
- katA (BSU08820), vegetative catalase 1: site TTATAATAATTATAA at NC_000964.3:961050-961064, Beta-gal reporter assay, DNAse footprinting, EMSA, PMID 11532148
- hemA (BSU28170), glutamyl-tRNA reductase: site TTATAATTATTATAA at NC_000964.3:2879198-2879212, DNAse footprinting, EMSA, PMID 11532148; site TTAGAATGATTATAA at NC_000964.3:2879168-2879182, DNAse footprinting, EMSA, PMID 11532148

Targets with both effects (1):
- pfeT (BSU13850), Fe(II) efflux transporter possibly involved in copper(II) uptake: site TTAAAATAATTATAA at NC_000964.3:1451215-1451229, Beta-gal reporter assay, DNAse footprinting, Site directed mutagenesis, PMID 14563870; site TGATAATTATTATCA at NC_000964.3:1451192-1451206, Beta-gal reporter assay, DNAse footprinting, Site directed mutagenesis, PMID 14563870; site GATAATTATTATCA at NC_000964.3:1451193-1451206, Beta-gal reporter assay, DNAse footprinting, PSSM site search, PMID 12180919; site TAAAATAATTATAA at NC_000964.3:1451216-1451229, Beta-gal reporter assay, DNAse footprinting, PSSM site search, PMID 12180919
